Homozygous Co-Deletion of Type I Interferons and CDKN2A Genes in Thoracic Cancers: Potential Consequences for Therapy
Homozygous Co-Deletion of Type I Interferons and CDKN2A Genes in Thoracic Cancers: Potential Consequences for Therapy. Marion Grard, et al. Front Oncol. 2021;11:695770. PMC8266377, F2

The IFN I response. (1) The IFN I response is triggered by different stimuli such as ssDNA, dsDNA, ssRNA and dsRNA via the toll like receptors, the MAVS and the STING pathway. (2) Activation of these pathways induces the nuclear translocation of transcription factors such as IRF3, IRF7 and NF-kB that trigger IFN I production and expression of some interferon stimulated genes (ISGs). (3) Secreted IFN I trigger IFNAR signaling on neighboring cells, notably immune cells. (4) IFN I and other soluble factors of the IFN I response activate the immune response. (5) Activation of IFNAR signaling by IFN I leads to the formation of the interferon stimulated gene factor 3 complex. (6) This complex translocates to the nucleus and activates numerous ISGs with antiviral, immunomodulatory and regulatory functions. PRR, pattern recognition receptors.

Automatic matches of the figure's words to Homo sapiens gene names (unchecked): IRF3, IRF7, MAVS, IFNAR2, TYK2, STAT2, IRF9, STAT1, IFNAR1, JAK1
